slc7a7 (ZFIN:ZDB-GENE-051127-5)
Organism: Danio rerio
Type: Gene Ontology causal activity model

Annotated activities:
- slc7a7 acts causally upstream of or within microglia development [mutant phenotype: PMID 25959825]